Automatic matches of the figure's words to Homo sapiens gene names (unchecked): TGFB2, TLR4, MYD88, BAMBI

Caption: Pathway of TGFβ2-TLR4 crosstalk within the glaucomatous TM. TLR4 is activated by endogenous ligands called DAMPs and signals through the MyD88/NF-κB signaling pathway to augment TGFβ2 signaling. The increased TGFβ2 signaling leads to an elevation in DAMP and ECM production to further activate TLR4 and downregulate BAMBI. This feed-forward loop and inhibition of BAMBI induced by the crosstalk between TGFβ2-TLR4 signaling causes progressive fibrosis within the TM. BAMBI, BMP, and activin membrane bound inhibitor; DAMPs, damage-associated molecular patterns; ECM, extracellular matrix; NF-κB, nuclear factor kappa B.
Paper: Effects of Toll-Like Receptor 4 Inhibition on Transforming Growth Factor-β2 Signaling in the Human Trabecular Meshwork. Tasneem P. Sharma, et al. J Ocul Pharmacol Ther.  April 2020;36(3):170-178. PMC7175615, F5
Pathway figure: Pathway of TGFB2-TLR4 crosstalk within the glaucomatous TM
